A biosynthetic gene cluster
Organism: Lactobacillus gasseri (NCBI taxon 1596)
Biosynthetic class: ribosomal, RiPP
Locus: LC389592.1, positions 1-6935
Annotation: completeness unknown, quality questionable.

Genes, in cluster order
- gatP (BBE52941.1): putative pheromone peptide
- gatK (BBE52942.1): putative histidine kinase
- gatR (BBE52943.1): putative response regulator
- gatT (BBE52944.1): putative ABC-transporter. predicted role: biosynthetic; domains Peptidase_C39, TIGR01193
- gatC (BBE52945.1): putative accessory protein
- gatZ (BBE52946.1): hypothetical protein
- gatA (BBE52947.1): bacteriocin. predicted role: biosynthetic; domains Bacteriocin_IIc
- gatX (BBE52948.1): bacteriocin. predicted role: biosynthetic; domains Bacteriocin_IIc
- gatI (BBE52949.1): immunity protein

References: PMID 30610075

This cluster makes gassericin-T (MIBiG BGC0001602).

Compounds
- gassericin-T